# Serine hydroxymethyltransferase, mitochondrial (SHMT2, UniProt P34897)

Organism: Homo sapiens
Cofactors: Pyridoxal 5'-phosphate
EC: 2.1.2.1

## Function
Contributes to the de novo mitochondrial thymidylate biosynthesis pathway. Required to prevent uracil accumulation in mtDNA. Interconversion of serine and glycine. Associates with mitochondrial DNA.

## Reactions catalysed
5,10-Methylene-THF + Glycine + Water <=> Tetrahydrofolic acid + L-Serine
L-Serine + Tetrahydrofolate <=> Glycine + 5-Methyltetrahydrofolic acid